Genome-wide studies of the transcriptional regulation by p53
Genome-wide studies of the transcriptional regulation by p53. Mangmang Li, et al. Biochim Biophys Acta. ;1819(7):684-687. PMC3366165, F1

p53 acts as a hub for many stress signals in cells. Once being activated, p53 is stabilized and subject to post-translational modifications. It also recruits co-factors, binds to chromatin and activates hundreds of downstream targets that include both protein-coding and noncoding RNAs. These downstream targets will elicit various cellular outcomes, such as cell cycle arrest, apoptosis, senescence and stem cell differentiation. A new generation of genome-wide approaches, such as ChIP-seq and RNA-seq, can measure high quality signals of chromatin binding, cofactor recruitment, post-translational modifications and p53-regulated targets.
